Dysregulation, ACE2 expression and activity
Key event 1854, AOP-Wiki

Level of organisation: Molecular
Component: process mRNA transcription (GO:0009299), object angiotensin-converting enzyme 2 (PR:000003622), action increased
Component: process carboxypeptidase activity (GO:0004180), object angiotensin-converting enzyme 2 (PR:000003622), action increased
Component: process protein localization to cell surface (GO:0034394), object angiotensin-converting enzyme 2 (PR:000003622), action decreased
Component: object angiotensin-converting enzyme 2 (PR:000003622), action increased
Upstream events: Binding to ACE2
Downstream events: Occurrence, (Micro)vascular dysfunction; Gut microbiota, alteration

Part of:
- Binding to ACE2 leading to lung fibrosis (AOP 319, as key event)
- Viral spike protein interaction with ACE2 leads to microvascular dysfunction, via ACE2 dysregulation (AOP 385, as key event)
- Binding of S-protein to ACE2 in enterocytes induces ACE2 dysregulation leading to gut dysbiosis (AOP 428, as key event)

How it works:
The angiotensin-converting enzyme 2 (ACE2) is a membrane-anchored protein with wide tissue distribution https://www.proteinatlas.org/ENSG00000130234-ACE2. ACE2 has multiple functions, and is highly regulated at the transcriptional, post-transcriptional and post-translational levels. Modulation of the expression levels or functional activity of the ACE2 receptor is described in this KE.
ACE2 is bound to cell membranes, and in polarized cells it is exclusively targeted to the apical surface (Werner 2005; Ren 2006) [for more detailed description of the expression patterns of ACE2 see the applicability domain section].
ACE2 FUNCTIONS
Enzymatic function of ACE2 in interlinked bioactive peptide systems
ACE2 is mainly known and studied as a type I ectoenzyme i.e. a transmembrane protein with an extracellular amino-terminal domain harbouring a carboxypeptidase active site. ACE2 cleaves the carboxyterminal amino acid from a number of biologically active peptides (Figure 1 and 2), thus activating or deactivating them as agonists within the Renin Angiotensin System (RAS) (Santos et al., 2019) and within the Kinin–kallikrein system (KKS) (Kakoki & Oliver, 2009) in mammals.
The extracellular domain of ACE2 can itself be cleaved (shedding) in vitro and in vivo, releasing a soluble and catalytically active sACE2 (Guy et al., 2008 in human cardiac myofibroblasts; Peng Jia et al., 2009 in human lung epithelial cells and BALF; Werner et al., 2005 in canine epithelial polarised kidney MDCKII cells stabilly expressing ACE2). Constitutive shedding of ACE2 from the cellular membrane is mediated by another membrane-bound metalloprotease from the adamalysin family, ADAM17 (Iwata et al., 2009) also known as TACE, TNFalpha Converting Enzyme (Zunke 2017). Other proteins may also be involved in ACE2 protolithic modulation (Lambert et al, 2008).
The exact role of ACE2 shedding in modulating its function is not well understood, however, being catalytically active, the released sACE2 can, as the membrane-anchored full length ACE2, generate biologically active peptides which activate specific receptors in different cells/tissues/organs. Thus, the ACE2 function in the organism is mediated via its peptide products activating specific receptors on the same, (autocrine), nearby (paracrine) and potentially distant cells.
ACE2 is a homologue of angiotensin-converting enzyme (ACE), with whom it shares significant sequence similarity (Tipnis, 2000; Donoghue 2000), yet exhibits very distinct enzymatic activity. ACE2, as ACE, is a zink-metallopeptidase, however ACE2 is strictly a carboxypeptidase while ACE is an dipeptidase. Furthermore, the main substrate of ACE2 is the octopeptide Angiotensin II (Ang II), the enzymatic product of its homologue ACE. By cleaving a single amino acid from the C-terminus of Ang II, ACE2 generates a functionally different bioactive peptide Angiotensin 1-7 (Ang1-7) (Figure 1). ACE2 is key to the regulation of local and systemic Ang II levels.
Ultimately, the function of ACE2 at tissue level is mediated via the interaction of its main active product Ang1-7 with the Angiotensin II receptor 2 (AT2R), balanced by the activity of its homologue ACE and other peptidases in the RAS.
Figure1: Enzymatic activity of ACE2 compared to its homologue ACE and another protease relevant to the RAS (from Rice et al., 2004)
[to add]
Figure 2: Simplified representation of the biological function of the enzymatic products of ACE2 activity in the KKS (adopted from Kakoki & Oliver, 2009).
[to add]
Although most studies have focused on the role of ACE2 in angiotensin metabolism in the RAS, the enzyme has broad substrate specificity and it also hydrolyses a number of other biologically active peptides including des-Arg9-bradykinin (DABK), apelin-13, neurotensin(1–11), dynorphin A-1–13), β-casomorphin-(1–7), and ghrelin (Vickers 2002, Humming, 2007.
ACE2 cleavage of DABK to bradykinin 1-7 (Figure 2) has been demonstrated in chemico (Donoghue 2000, Vickers 2002), with human polarised primary lung cells in vitro and in mice broncho-alveolar lavage (BALF) (Sodhi 2018). Deactivation of DBAK, a preferencial bradikynin receptor 1 (B1K) agonist (Coulson et al., 2019), is an important regulatory function of ACE2 in the KKS (Figure 2).
1.2 ACE2 chaperone function for transporters of amino acid transfer (B0AT1)
Somewhat less known is the RAS independent function of ACE2 in the gut, where it regulates intestinal amino acid homeostasis, expression of antimicrobial peptides, and the gut microbiome (Camargo et al., 2020). ACE2 was identified as an important regulator of dietary amino acid homeostasis, innate immunity, gut microbial ecology, and transmissible susceptibility to colitis in mice (Hashimoto et al., 2012). The mechanism by which ACE2 regulates amino acid transport in the intestine involves interaction with the broad neutral (0) amino acid transporter 1 (B0AT1) (Slc6a19) which mediates the uptake of neutral dietary amino acids, such as tryptophan and glutamine, into intestinal cells in a sodium-dependent manner (Camargo et al, 2009). A crystal structure study revealed a complex dimer of ACE2/ B0AT1 heterodimers (Yan et al., 2020), previously suggested by immunoprecipitation of intestinal membrane proteins in mice (Fairweather et al., 2012). Immunofluorescence showed co-localization of B0AT1 with ACE2 at the luminal surface of human small intestine (Vuille-dit-Bille et al., 2015). ACE2 seems to be necessary not only for the amino acid transfer by B0AT1, but also for its membrane expression (Camargo et al., 2008; Hashimoto et al., 2012).
REGULATION OF ACE2 LEVELS and ACTIVITY
ACE2 is regulated at the transcriptional, post-transcriptional and post-translational level, the final potentially differing in the different organisational contexts: cell membrane versus tissue (plasma and/or interstitial). In addition, all of these regulatory processes may be differentially modulated in different tissues.
Age, sex and species specific differences in aspects of the regulation, and also tissue specific regulation, have been reported (reviewed in Saponaro 2020).
Loss of function of ACE2 in vivo in ACE2 knockout (KO) mice has been associated with elevated levels of Ang II in heart, kidney and plasma as well as histological and functional perturbations in the lungs and in the cardiovascular (Crackower et al, Nature 2002) and renal (Oudit et al, 2010) systems, mostly in the presence of a particular stress factor, in some cases potentiated by aging (reviewed in Humming 2007).
Furthermore, Ace2 KO mice exhibited reduced serum levels of tryptophan, together with downregulated expression of small intestinal antimicrobial peptides and altered gut microbiota, which was re-established by tryptophan supplementation (Hashimoto et a., 2012).
At transcriptional level
Overall, the transcriptional regulatory elements of the ace2 gene are not well characterised.
Ace2, human but not mouse, was identified as an Interferon Stimulated Gene (ISG) in airway epithelial cells (Ziegler, 2020), indicating species specific regulation and its importance for human viral infections mediated via ACE2 (e.g. SARS-COV2). Influenza virus infection also induced ACE2 mRNA synthesis in human lung tissue (Ziegler, 2020).
In vitro in normal kidney tubular epithelial cell line (HK-2) ACE2 mRNA is down-regulated following Ang II treatment (Koka 2008). The exact transcriptional regulatory mechanism is not clear, but the observed ACE2 mRNA up-regulation in this system appears to be mediated by the activation of the ERK1/2 and p38 MAP kinase pathway and dependent on the activation of AT1R receptor by AngII, as demonstrated by specific AT1R, MAP kinase and ERK1/2 MAP kinase inhibitors (Koka et al., 2008). Regulation of ACE2 expression mediated by AT1R activation is an important endogenous regulatory mechanism for ACE2 activity within the RAS system (ref…..).
Vitamin D Receptor (VDR) may also emerge as an ACE2 transcriptional regulator/repressor (Saponaro 2020 and Glinsky 2020, unreviewed pre-print). VDR has already been implicated in the transcriptional repression of Renin, at least in vitro (Yuan 2007).
17b-estradiol (E2) has also been indicated in the transcriptional regulation of ace2 in a tissue specific manner (recently reviewed by Saponaro 2020). E2 down-regulated ace2 transcription particularly in kidney and differentiated airway epithelial cells. However, in human atrial tissue, E2 appeared to up-regulate ACE2 mRNA and protein. This change was associated with decreased levels of ACE homologue protein. The exact mechanism for this regulation remains to be elucidated as it may represent a significant modulating factor in the differential sex susceptibility to ACE2 dysregulation under varied stress conditions (e.g SARS-COV infection).
Epigenetic transcriptional regulation of ace2 has also been indicated (recently reviewed by Saponaro 2020. Transcription of ace2 is repressed by histone methylation and stimulated by NAD+-dependent deacetylase SIRT1 during cellular energy stress. Interestingly, in children ACE2 is normally hypermethylated and poorly expressed in the lung and in other organs (Saponaro 2020, ref therein).
Gut microbiota have also been implicated in the transcriptional regulation of ACE2 expression in the gut (Yang et al., 2020) but also in the lung (Koester et al., 2021). Whether this is directly or indirectly occurring via microbial metabolites remains to be elucidated, but the study by Koester ar e al, 2020 observed variability in intestinal Ace2 expression in gnotobiotic mice colonized with different microbiota, partially attributable to differences in microbiome-encoded proteases and peptidases.
At post-transcriptional level
Generally, modulation of ACE2 mRNA and protein levels appear to follow consistent pattern. However, it has been demonstrated that under certain conditions and in some tissues, mRNA and protein levels appear to follow a different pattern, suggesting important role of post-transcriptional or post-translational (see next section) regulation of ACE2 expression and function.
For example, hypertension in humans has been associated with different modulation of mRNA and protein levels in the heart tissue (Koka 2008). Specifically, heart tissue from patients with hypertension showed decreased levels of ACE2 mRNA while protein levels were comparable to normal tissue. In contrast, ACE mRNA and protein levels appeared consistently up-regulated in hart tissue of hypertensive patients (Koka 2008). In the same study, in the kidney tissue from patients with hypertensive nephropathy, both, ACE2 mRNA and protein levels, appeared consistently down-regulated compared to normal kidney tissue (Koka 2008). Significant suppression of ACE2 mRNA and protein expression was also observed in vitro in normal kidney tubular epithelial cell line (HK-2) treated with AngII (linked to hypertension in vivo) in a dose and time dependent manner Koka 2008). AngII treatment in vitro with myocardia- derived cells was not examined in this study and the discrepancy of mRNA and protein level modulation in the hypertensive human heart tissue biopsies was attributed by the authors to limitations of the detecting methods (Koka 2008).
Clear discrepancy in the modulation of mRNA versus protein level has been observed in vivo in mice in myocardial tissue (Patel 2014). Namely, up-regulation of mRNA synthesis was associated with down-regulation of ACE2 protein levels following 1 or 2 week treatment by exogenous circulating AngII (Patel 2014). In this study, down-regulation of ACE2 protein levels was alleviated by AT1R blockage/inhibitors, while mRNA up-regulation was not dependent on AT1R signalling. This strongly suggests involvement of post-transcriptional mechanism step(s) mediated by AngII/AT1R fot the regulation of ACE2 protein/function, at least in myocardial tissue under certain stress conditions.
Modulation of ACE2 protein and activity levels by AngII is clinically relevant phenomenon and AngII activity blockers (ACE inhibitors and AT1R blockers) are used to move the balance of the RAS from the ACE/AngII/AT1R axis towards the protective ACE2/Ang1-7/MasR axis. This is particularly relevant in the lung where ACE/ACE2 activity ratio is high (Roca-Ho, 2017-mice, human and other ref……?..).
The up-regulation of ACE2 mRNA observed in mouse myocardial tissue by Patel et al., 2014 appears contradictory to the finding of ACE2 mRNA down-regulation observed in the heart of hypertensive patients observed in the study of Koka et al., 2008 (if the latter result is accepted despite potential method limitations). However, it should be noted that the base level of ACE2 and also the relative ACE2/ACE ratio in the case of chronic hypertensive patients, many of whom have been on AT1R inhibitor treatment (Koka 2008), and in healthy mice treated with AngII for relatively short time (Patel 2014), may be different leading to response to the stressor (hypertension and AngII) over time. Consistent with this, distinct ACE/ACE2 activity ratios have been demonstrated in different organs of normal, non-obese diabetic (NOD) and insulin treated NOD mice, which varied additionally over the time course after the onset of diabetes (Roca-Ho et al., 2014).
Finally, species specific regulatory differences may be involved that would warrant further examination. But, overall, the studies discussed above illustrate the complex regulatory mechanisms of ACE2 mRNA, protein and activity levels in different tissues and under different stress conditions for the RAS system.
Rapid and transient up-regulation of ACE2 mRNA followed by down-regulation of ACE2 protein levels has been reported in the lung as a result of LPS induced acute inflammation in mice (Sodhi 2018). In this case the increase of ACE2 mRNA appears to be a rapid and transient compensatory effect to ACE2 protein/activity down-regulation mediated by NFk- B signalling in response to acute inflammation. Inhibiting NF- B signaling by Bay11-7082 restored ACE2 activity, again demonstrating post transcriptional or translational regulation of ACE2 in the lungs. In addition, this study examined the effect of ACE2 dysregulation on the KKS and demonstrated that attenuation of ACE2 activity under conditions of LPS induced inflammation leads to impaired DABK inactivation and enhanced BKB1R signalling (Sodhi 2018).
The underlying mechanisms of post-transcriptional mRNA regulation remain to be elucidated further. There is evidence that small non-coding micro RNAs (miRNA or miRs) may be involved (Widiasta 2020; Lu 2020; Fang 2017, Lambert 2014 ).
At post-translational level – enzymatic activity including shedding
Complexity of analysing the regulation of ACE2 function is emphasized even further when enzymatic activity is considered, including its spatial distribution between cell/tissue versus interstitium/plasma, mediated by shedding.
The exact role of ACE2 shedding is not well understood, but proteolytic ectodomain shedding of membrane proteins is a fundamental post-translational regulatory mechanism of the activity/function of a wide variety of proteins, including growth factors, cytokines, receptors and cell adhesion proteins (Lichtenthaler et al., 2018).
sACE2 activity is increased in patients with heart failure (HF) and correlates with disease severity (Epelman 2008).
In mice in vivo, shedding of ACE2 by TACE was induced by sub-chronic (2 weeks) exogenous AngII treatment (mimicking HF), leading to decreased ACE2 protein level and increased ACE2 mRNA in myocardial tissue with concurrent elevated sACE2 activity (Patel et al., 2014).

How it is measured or detected:
ACE2 activity
- using fluorescently labeled peptide substrates (Rice, 2004; Sodhi, 2008; Roca-Ho, 2017 1; Lu and Sun, 2020; Xiao 2017)
- measuring catalytic products (direct) or markers of activation of receptors for the products (indirect) of ACE2 activity (e.g Ferrario 2005)
ACE2 levels
- mRNA by RT-PCR (Sodhi 2018; Roca-Ho, 2017) or scRNA seq (e.g. Qi. et al 2020)
- protein in tissue extracts/preparations by immunoprecipitation or Western blotting (Koka 2008)
- protein in live tissues or cultured cells by immunostaining (Humming 2007; Fraga-Silva et al., 2011; Ren 2006; Warner 2005)
high throughput and quantitative measurement of protein by quantitative proteomic analysis (Park 2020; Stegbauer 2020)

Taxonomic applicability:
ACE2 is expressed in a wide variety of tissues affecting their function. ACE2 was initially identified in human lymphoma cDNA library (Tipnis, 2000), and from a human cDNA library of ventricular cells with heart failure (Donoghue 2000). Expression of ACE2 has later been also identified in the heart, kidney, and testis (Donoghue et al. (2000b). However, subsequent studies have shown a much broader distribution, including the upper airways, lungs, gut, and liver (reviewed recently by Saponaro, 2020). Tissue and sub-cellular distribution of ACE2 (protein and mRNA) Protein expression patterns Immunostaining methods show that ACE2 is chiefly bound to cell membranes, predominantly in the smooth muscle cells and in the endothelium of the vasculature, while negligible levels can be detected in the circulation. In blood cells, it has been observed in platelets and macrophages, but not in B and T lymphocytes (Hamming et al., 2004; Fraga-Silva et al., 2011). ACE2 shows differential sub-cellular distribution which can be significant for its basal/constitutive and modulated function. It is mainly detectable at the cell-surface with little intracellular localization, and the protein does not readily internalize (Warner et al., 2005). In polarized cells, ACE2 is exclusively targeted to the apical surface in vivo in kidney (Warner 2005) and in vitro in polarised cells derived from the colon, lung and kidney (Ren 2006). This is in contrast to its sequence homologue and functional “balancer” ACE, which distributes equally between apical and basolateral surfaces (Warner 2005). In the small intestines, ACE2 is highly expressed on enterocytes and via its local RAS function participates in the regulation of the intestinal glucose transport. Intestinal ACE2 generates locally Ang 1-7 from luminal Ang II. Ang II was shown to inhibit SGLT1-dependent intestinal glucose uptake in a dose-dependent manner in vitro and in vivo in rats (Wong et al, 2007; 2009) and in human biopsies via AT1R activation (Casselbrant et al., 2015). mRNA expression patterns More recently, Qi. et al 2020 analysed 13 human tissues by scRA sequencing and report that ACE2 mRNA was mainly expressed in the ileum enterocytes, kidney proximal tubules and lung AT2 cells. ACE2 mRNA was also detected but to a lesser extent in the colon enterocytes, esophagus and keratinocytes and minimally in the cholangiocytes (biliary cells of the liver).

References:
Zunke 2017 - http://dx.doi.org/10.1016/j.bbamcr.2017.07.001
Tipnis, 2000; doi: 10.1074/jbc.M002615200
Donoghue 2000 - https://doi.org/10.1161/01.RES.87.5.e1
Vickers 2002 - DOI 10.1074/jbc.M200581200
Hamming 2007 – DOI: 10.1002/path.2162
Rice 2004 - DOI 10.1042/BJ20040634
Sodhi 218 - DOI 10.1042/BJ20040634
Fraga-Silva et al., 2011: 10.1590/S1807-59322011000500021
Qi. et al 2020 - doi.org/10.1016/j.bbrc.2020.03.044
Ren 2006 - DOI 10.1099/vir.0.81749-0
Warner 2005 - doi: 10.1074/jbc.M508914200
Ziegler 2020 - doi.org/10.1016/j.cell.2020.04.035
Yuan 2007 - DOI 10.1074/jbc.M705495200
Garvin et al. eLife 2020; 9:e59177. DOI: https://doi.org/10.7554/eLife.59177
van de Veerdonk 2020 - 10.7554/eLife.57555
Nicolau et al., (2020) https://doi.org/10.1016/j.mehy.2020.109886
Jiqi Wang 2020 -/doi.org/10.1016/j.pharmthera.2020.107628
Ziegler, 2020 - https://doi.org/10.1016/j.cell.2020.04.035
Lu and Sun, 2020 - DOI 10.1074/jbc.RA120.015303
Saponaro 2020 - doi: 10.3389/fmolb.2020.588618
Glinsky 2020, unreviewed pre-print arXiv:2003.13665v1
Patel 2014 - dx.doi.org/10.1016/j.yjmcc.2013.11.017
Roca-Ho, 2017 - doi:10.3390/ijms18030563
Xie et al., 2006 - doi: 10.1016/j.lfs.2005.09.038
Lu and Sun, 2020 - DOI 10.1074/jbc.RA120.015303
Liu 2014 - http://dx.doi.org/10.1016/j.virusres.2014.03.010
Yang 2014 - DOI: 10.1038/srep07027
Zou 2014 - DOI: 10.1038/ncomms4594
Koka 2008 - DOI: 10.2353/ajpath.2008.070762
Glowacka 2010: doi:10.1128/JVI.01248-09
Guy 2008: 10.1113/expphysiol.2007.040139
Peng Jia 2009: 10.1152/ajplung.00071.2009
Lambert 2008: 10.1016/j.febslet.2007.11.085
Hashimoto 2012: 0.1038/nature11228
Yan 2020: 10.1126/science.abb2762
Camargo 2020: 10.1042/CS20200477
Camargo 2009: 10.1053/j.gastro.2008.10.055
Lichtenthaler 2018: 10.15252/embj.201899456
Santos 2019: 10.1152/ajpheart.00723.2018
Kakoki & Oliver, 2009: doi:10.1038/ki.2008.64
Guide to PHARMACOLOGY, accessed 21/6/21, http://www.guidetopharmacology.org/GRAC/ObjectDisplayForward?objectId=1614.
Hernandes Prada et al, 2008: 10.1161/HYPERTENSIONAHA.107.108944
Bourgonje et al. (2020): doi.org/10.1002/path.5471
Yang 2020 : doi.org/10.1161/HYPERTENSIONAHA.120.15360
Koester 2021: doi.org/10.1371/journal.pone.0248730
Widiasta 2020 -10.1016/j.ncrna.2020.09.001;
Lu 2020 - 10.1016/j.yjmcc.2020.08.017;
Fang 2017 - PMCID: PMC5376019
Lambert 2014 - 10.1042/CS20130420